Enzyme: shikimate O-hydroxycinnamoyltransferase
EC 2.3.1.133
Class: Transferases > Acyltransferases > Transferring groups other than aminoacyl groups
Systematic name: 4-coumaroyl-CoA:shikimate O-(hydroxycinnamoyl)transferase
Also called: shikimate hydroxycinnamoyltransferase

Reaction:
* 4-coumaroyl-CoA + shikimate = CoA + 4-coumaroylshikimate

Reactions in KEGG:
* Caffeoyl-CoA + Quinate <=> CoA + Chlorogenate (R01945)
* p-Coumaroyl-CoA + Quinate <=> CoA + p-Coumaroyl quinic acid (R07432)
* 5-O-Caffeoylshikimic acid + CoA <=> Caffeoyl-CoA + Shikimate (R07433)
* p-Coumaroyl-CoA + Shikimate <=> CoA + 4-Coumaroylshikimate (R02416)

Substrates:
* 4-coumaroyl-CoA; shikimate

Products:
* CoA; 4-coumaroylshikimate

Pathways:
* Phenylpropanoid biosynthesis (map00940)
* Flavonoid biosynthesis (map00941)
* Stilbenoid, diarylheptanoid and gingerol biosynthesis (map00945)
* Metabolic pathways (map01100)
* Biosynthesis of secondary metabolites (map01110)

Comment:
* Caffeoyl-CoA, feruloyl-CoA and sinapoyl-CoA can also act as donors, but more slowly.

Orthologs:
* shikimate O-hydroxycinnamoyltransferase (HCT, K13065): Arabidopsis SHT, HCT, AT5G57840

History:
* EC 2.3.1.133 created 1990

References:
* Strack D et al. Enzymatic synthesis of hydroxycinnamic acid esters of sugar acids and hydroaromatic acids by protein preparations from rye (Secale cereale) primary leaves. J Plant Physiol 131:61-73 (1987)
* Ulbrich B and Zenk MH. Partial purification and properties of p-hydroxycinnamoyl-CoA:shikimate-p-hydroxycinnamoyl transferase from higher plants. Phytochemistry 19:1625-1629 (1980)
